Curated chemical-gene interactions, Comparative Toxicogenomics Database
Organism: Rattus norvegicus

The compound binds to protein:
- Adrb1 (PMID 8096834)
- Adrb2 (PMID 9260993)
- Htr1b (PMID 8937629)

Interactions in context:
- Albuterol inhibits the reaction [the compound binds to ADRB1 protein] (PMID 8096834)
- Dobutamine inhibits the reaction [the compound binds to ADRB1 protein] (PMID 8096834)
- Epinephrine inhibits the reaction [the compound binds to ADRB1 protein] (PMID 8096834)
- ICI 118551 inhibits the reaction [the compound binds to ADRB1 protein] (PMID 9260993)
- ICI 89406 inhibits the reaction [the compound binds to ADRB1 protein] (PMID 8096834)
- Isoproterenol inhibits the reaction [the compound binds to ADRB1 protein] (PMID 8096834)
- Norepinephrine inhibits the reaction [the compound binds to ADRB1 protein] (PMID 8096834)
- soterenol inhibits the reaction [the compound binds to ADRB1 protein] (PMID 8096834)
- Terbutaline inhibits the reaction [the compound binds to ADRB1 protein] (PMID 8096834)
- ICI 118551 inhibits the reaction [the compound binds to ADRB2 protein] (PMID 9260993)
- sarpogrelate inhibits the reaction [the compound binds to HTR1B protein] (PMID 8937629)
- sarpogrelate metabolite inhibits the reaction [the compound binds to HTR1B protein] (PMID 8937629)

Compound: Iodocyanopindolol (MeSH D020120)
